RHEA:23300: (2Z,6E)-farnesyl diphosphate synthase

Enzyme classification: EC 2.5.1.68, (2Z,6E)-farnesyl diphosphate synthase
Equation: isopentenyl diphosphate + (2E)-geranyl diphosphate = (2Z,6E)-farnesyl diphosphate + diphosphate
Left side:
- isopentenyl diphosphate [isopentenyl diphosphate(3−)]: CHEBI:128769; formula C5H9O7P2, charge -3; SMILES C=C(C)CCOP(=O)([O-])OP(=O)([O-])[O-]
- (2E)-geranyl diphosphate [geranyl diphosphate(3−)]: CHEBI:58057; formula C10H17O7P2, charge -3; SMILES CC(C)=CCC/C(C)=C/COP(=O)([O-])OP(=O)([O-])[O-]
Right side:
- (2Z,6E)-farnesyl diphosphate [2-cis,6-trans-farnesyl diphosphate(3−)]: CHEBI:162247; formula C15H25O7P2, charge -3; SMILES CC(C)=CCC/C(C)=C/CC/C(C)=C\COP(=O)([O-])OP(=O)([O-])[O-]
- diphosphate [diphosphate(3−)]: CHEBI:33019; formula HO7P2, charge -3; SMILES O=P([O-])([O-])OP(=O)([O-])O
Reaction SMILES (left to right): C=C(C)CCOP(=O)([O-])OP(=O)([O-])[O-].CC(C)=CCC/C(C)=C/COP(=O)([O-])OP(=O)([O-])[O-]>>CC(C)=CCC/C(C)=C/CC/C(C)=C\COP(=O)([O-])OP(=O)([O-])[O-].O=P([O-])([O-])OP(=O)([O-])O
Status: approved, chemically balanced.
Gene Ontology function: GO:0033850 Z-farnesyl diphosphate synthase activity
Cross-references: MetaCyc 2.5.1.68-RXN; KEGG R08528

Enzymes curated in Swiss-Prot (7 proteins, 7 organisms):
- Mycobacterium tuberculosis (strain ATCC 25618 / H37Rv): Rv1086, (2Z,6E)-farnesyl diphosphate synthase (P9WFF5; experimental; PMID:11004176)
- Mycolicibacterium smegmatis (strain ATCC 700084 / mc(2)155) (Mycobacterium smegmatis): uppS, (2Z,6E)-farnesyl diphosphate synthase (A0R2W4; experimental; PMID:11004176)
- Nezara viridula (Southern green stink bug) (Cimex viridulus): FPPS, Farnesyl pyrophosphate synthase (A0A386JVA3; experimental; PMID:30267360)
- Thermobifida fusca (strain YX): Tfu_0456, (2Z,6E)-farnesyl diphosphate synthase (Q47SS3; experimental; PMID:18725204)
- Mycobacterium bovis (strain ATCC BAA-935 / AF2122/97): BQ2027_MB1115, Short-chain Z-isoprenyl diphosphate synthase (Q7U0P8)
- Mycobacterium leprae (strain TN): ML2467, Short-chain Z-isoprenyl diphosphate synthase (Q9CB36)
- Mycobacterium tuberculosis (strain CDC 1551 / Oshkosh): MT1118, (2Z,6E)-farnesyl diphosphate synthase (P9WFF4)

Literature: PMID:11152452, PMID:18725204, PMID:11004176
